Pathway figure: Schematic to illustrate how dual delivery of OX and IND may impact the anti-PDAC immune response
Paper: Nano-enabled pancreas cancer immunotherapy using immunogenic cell death and reversing immunosuppression. Jianqin Lu, et al. Nat Commun. 2017;8:1811. PMC5703845, F1

Caption: Schematic to illustrate how dual delivery of OX and IND may impact the anti-PDAC immune response. We hypothesized that nano-enabled co-delivery of a chemotherapeutic agent, which provides an ICD stimulus, and IND, which interferes in the IDO pathway, may combine to trigger a robust PDAC immune response. OX (#1) induces an ICD response (#2) in which CRT expression on the dying tumor cell surfaces provides an “eat-me” signal for DC uptake, as well as the release of HMGB-1 and ATP that deliver adjuvant stimuli to DC (#3). Following uptake of the dying tumor cells by DC, their maturation and cross-presentation of endogenous tumor-associated antigens (TAAs) (#4), the recruitment and activation of CD8+ T cells (#5) will lead to granulysin and perforin mediated killing of primary (#6) and metastatic cancer cells (#7). The concomitant delivery of IND-PL (#8) interferes in the IDO metabolic pathway, which can lead to strengthening the ICD effect by interfering in Treg development and overcome other immunomodulatory effects (#9). The ICD pathway also allows the activation of helper and memory T cells, which prevent disease recurrence (#10). Following proof-of-prinipal testing of this scheme, we also discovered that IND syngergistically enhances the ICD effect, providing more than just an additive outcome (#11)
